Organism: Homo sapiens
Assembly: Heterotetramer

Components:
- the complex Laminin-211 complex (CPX-1771)
- NID1 (Nidogen-1, UniProt P14543)

All protein subunits: LAMA2, LAMB1, LAMC1, NID1
Evidence: biological system reconstruction evidence based on inference from background scientific knowledge used in manual assertion (ECO:0005547)
References: PMID 25387007, PMID 7556571, PMID 24727304, PMID 1350783, PMID 3109910

Complex: Laminin211-nidogen complex
Complex Portal accession: CPX-1282
Also called: Laminin-entactin complex; Laminin211-nidogen1 complex; Laminin-nidogen complex

An extracellular matrix complex responsible for basement membrane stabilization and cell-matrix adhesion. Crosslinking of the nidogen subunit from one complex to a laminin arm of a second by tissue transglutaminases forms large assemblies. Facilitates cell adhesion by binding collagens (e.g. collagen type I, CPX-1650 or collagen type IV, CPX-1723) and integrins (e.g. alpha3beta1, CPX-1797 or alphavbeta3, CPX-1795). May modify type I collagen scaffolds and thereby enhance myotube formation.

Properties: Nidogen binds laminin epidermal-growth-factor-like (LE) modules via its six-bladed beta-propeller domain. Laminin-gamma1 Asn-837 is crucial for this interaction. The complex binds cell membrane proteins (e.g. integrins) via the nidogen subunit and the long arm of the laminin complex.

Gene Ontology: calcium ion binding (GO:0005509); regulation of basement membrane organization (GO:0110011); protein complex involved in cell-matrix adhesion (GO:0098637); basement membrane (GO:0005604); positive regulation of muscle cell differentiation (GO:0051149); positive regulation of cell adhesion (GO:0045785); positive regulation of integrin-mediated signaling pathway (GO:2001046); collagen binding (GO:0005518); integrin binding (GO:0005178); extracellular matrix structural constituent (GO:0005201)